Complex: Ragulator complex
Organism: Drosophila melanogaster
Complex Portal accession: CPX-2709
Also called: LAMTOR complex

Involved in amino acid sensing and activation of Tor (Q9VK45) promoting cell growth in response to growth factors, energy levels, and amino acids. Activated by amino acids through a mechanism involving the lysosomal V-ATPases which couples amino acid transport to activation of complex, Ragulator functions as a guanine nucleotide exchange factor activating the small Rag GTPases. Activated Ragulator and Rag GTPases function as a scaffold recruiting Tor to lysosomes where it is in turn activated. LAMTOR1 is directly responsible for anchoring the Ragulator complex to membranes. Also required for late endosomes/lysosomes biogenesis, it may regulate both the recycling of receptors through endosomes and the MAPK signaling pathway through recruitment of some of its components to late endosomes.

Gene Ontology: Ragulator complex (GO:0071986); guanyl-nucleotide exchange factor activity (GO:0005085); cellular response to amino acid stimulus (GO:0071230); TORC1 signaling (GO:0038202)

Components:
- Lamtor5 (UniProt O96824)
- Lamtor2 (Ragulator complex protein LAMTOR2 homolog, UniProt Q9V8I2)
- Lamtor3 (Ragulator complex protein LAMTOR3 homolog, UniProt Q9VJD2)
- Lamtor1 (UniProt Q9VW73)
- Lamtor4 (Ragulator complex protein LAMTOR4 homolog, UniProt Q9VZL6)

Evidence: biological system reconstruction evidence based on inference from background scientific knowledge used in manual assertion (ECO:0005547)
References: PMID 22980980, PMID 20381137